EC 3.2.1.133: glucan 1,4-alpha-maltohydrolase (BRENDA) (part 4 of 4)

Mehta, D.; Satyanarayana, T. Dimerization mediates thermo-adaptation, substrate affinity and transglycosylation in a highly thermostable maltogenic amylase of Geobacillus thermoleovorans (2013), PLoS ONE, 8, e73612.
Organisms: Geobacillus thermoleovorans
Protein: G8N704
Substrates and products: acarbose + H2O -> D-glucose + acarviosine-glucose; alpha-cyclodextrin + H2O -> maltose + D-glucose; amylopectin + H2O -> maltose + ?; amylose + H2O -> maltose + ?; beta-cyclodextrin + H2O -> maltose + D-glucose; the dimeric enzyme transglycosylates hydrolytic products of G4/G5 and acarbose, while the monomeric form does not because of the lack of extra sugar-binding space formed due to dimerization; pullulan + H2O -> ?; soluble starch + H2O -> maltose + ? (the enzyme displays less hydrolytic action on raw starches than on soluble starch)
Metals and ions: Al3+ (117.4% activity at 1 mM); Co2+ (131.2% activity at 1 mM); Mn2+ (145.1% activity at 1 mM); K+, Ni2+, Ca2+, and Ba2+ do not exert any observable effect on enzyme activity; Na+ (123% activity at 1 mM)
Inhibitors (-): 2-mercaptoethanol (69.9% residual activity at 10 mM); Cu2+ (complete inhibition at 1 mM); diethyl dicarbonate (24.5% residual activity at 10 mM); Hg2+ (complete inhibition at 1 mM); Mg2+ (84.21% residual activity at 1 mM); EGTA and EDTA have no observable effect on the activity; N-bromosuccinamide (complete inhibition at 1 mM); Woodward's reagent K (72.4% residual activity at 10 mM)
kcat: 0.005 s-1 for amylopectin (mutant enzyme D109E, at pH 7.0 and 80°C); 0.021 s-1 for soluble starch (mutant enzyme D109E, at pH 7.0 and 80°C); 0.022 s-1 for amylose (mutant enzyme D109E, at pH 7.0 and 80°C); 0.04 s-1 for amylose (dimeric enzyme form, at pH 7.0 and 80°C); 0.04 s-1 for amylopectin (dimeric enzyme form, at pH 7.0 and 80°C); 0.04 s-1 for soluble starch (dimeric enzyme form, at pH 7.0 and 80°C); 0.1 s-1 for alpha-cyclodextrin (monomeric enzyme form, at pH 7.0 and 80°C); 0.1 s-1 for amylopectin (mutant enzyme D109A, at pH 7.0 and 80°C); 0.12 s-1 for beta-cyclodextrin (monomeric enzyme form, at pH 7.0 and 80°C); 0.12 s-1 for soluble starch (mutant enzyme D109A, at pH 7.0 and 80°C); 0.13 s-1 for amylose (mutant enzyme D109A, at pH 7.0 and 80°C); 0.17 s-1 for amylopectin (monomeric enzyme form, at pH 7.0 and 80°C); 0.2 s-1 for soluble starch (monomeric enzyme form, at pH 7.0 and 80°C); 0.21 s-1 for amylose (monomeric enzyme form, at pH 7.0 and 80°C); 0.49 s-1 for beta-cyclodextrin (mutant enzyme D109A at pH 7.0 and 80°C); 0.66 s-1 for beta-cyclodextrin (mutant enzyme D109E at pH 7.0 and 80°C); 0.75 s-1 for alpha-cyclodextrin (mutant enzyme D109A, at pH 7.0 and 80°C); 1.33 s-1 for beta-cyclodextrin (dimeric enzyme form, at pH 7.0 and 80°C); 1.39 s-1 for alpha-cyclodextrin (mutant enzyme D109E, at pH 7.0 and 80°C); 2.78 s-1 for alpha-cyclodextrin (dimeric enzyme form, at pH 7.0 and 80°C)
Variants: D109A (the mutant shows increased affinity towards amylose, amylopectin and starch, and a decreased affinity towards alpha- and beta-cyclodextrin); D109E (the mutant does not show any effect on the binding affinity and substrate hydrolytic efficiency towards alpha- and beta-cyclodextrin but a strong decline in the affinity and substrate hydrolytic efficiency of the mutant enzyme towards amylopectin)
Subunits: homodimer (2 * 72500, SDS-PAGE); monomer (1 * 725000, SDS_PAGE)
Molecular weight: 72500 Da (2 * 72500, SDS-PAGE); 145000 Da (dimer, gel filtration); 725000 Da (1 * 725000, SDS_PAGE)
pH range: 5-9 (the enzyme is active over a wide range of pH between 5.0 and 9.0 (more than 90% activity) but the activity drastically declines at pH 4.0 and 10.0 to 20 and less than 5%, respectively)
Temperature optimum: 80 °C
Temperature range: 40-100 °C (about 35% activity at 40°C, about 60% activity at 50°C, about 80% activity at 90°C, about 35% activity at 70°C, 100% activity at 80°C, about 97% activity at 90°C, and about 75% activity at 100°C)
pH stability: 5-8 (there is no loss in the activity of the enzyme till 14 days of incubation at pH 7.0 and 8.0, but it decreases drastically after 8 days at pH 5.0 and 6.0)
Thermal stability: 90 °C (the half-life values of the monomeric enzyme at 80, 90 and 100°C are 35.7, 8.2 and 3.12 h, respectively. The half-life values of the dimeric enzyme at 80, 90 and 100°C are 55.7, 12.63 and 3.58 h, respectively)
Cloning: expressed in Escherichia coli BL21(DE3) cells
Purification: Ni2+-NTA agarose resin column chromatography, and Sephacryl S-200 gel filtration
Names used: glucan-1,4-alpha-maltohydrolase; maltogenic amylase; MAmy

Abdul Manas, N.H.; Pachelles, S.; Mahadi, N.M.; Illias, R.M. The characterisation of an alkali-stable maltogenic amylase from Bacillus lehensis G1 and improved malto-oligosaccharide production by hydrolysis suppression (2014), PLoS ONE, 9, e106481.
Organisms: Alkalihalobacillus lehensis, Alkalihalobacillus lehensis G1
Protein: BleG1_0772 (X5CPN2) [Alkalihalobacillus lehensis, Alkalihalobacillus lehensis G1]
Substrates and products: alpha-cyclodextrin + H2O -> ? (80% activity compared to beta-cyclodextrin) [Alkalihalobacillus lehensis]; amylopectin + H2O -> ? (less than 2% activity compared to beta-cyclodextrin) [Alkalihalobacillus lehensis, Alkalihalobacillus lehensis G1]; amylose + H2O -> ? (45% activity compared to beta-cyclodextrin) [Alkalihalobacillus lehensis, Alkalihalobacillus lehensis G1]; beta-cyclodextrin + H2O -> D-glucose + maltose + maltotriose + maltooligosaccharides (100% activity) [Alkalihalobacillus lehensis]; gamma-cyclodextrin + H2O -> ? (10% activity compared to beta-cyclodextrin) [Alkalihalobacillus lehensis, Alkalihalobacillus lehensis G1]; maltotriose + H2O -> maltose + D-glucose [Alkalihalobacillus lehensis, Alkalihalobacillus lehensis G1]; soluble starch + H2O -> ? (45% activity compared to beta-cyclodextrin) [Alkalihalobacillus lehensis, Alkalihalobacillus lehensis G1]
Metals and ions: Mn2+ (about 162% activity at 5 mM) [Alkalihalobacillus lehensis]
Activators (+): 2-mercaptoethanol (about 120% activity at 1% (v/v)) [Alkalihalobacillus lehensis]
Inhibitors (-): Ca2+ (about 76% residual activity at 5 mM) [Alkalihalobacillus lehensis]; Co2+ (about 13% residual activity at 5 mM) [Alkalihalobacillus lehensis]; Cu2+ (about 5% residual activity at 4 mM) [Alkalihalobacillus lehensis]; Fe2+ (about 36% residual activity at 5 mM) [Alkalihalobacillus lehensis]; Li+ (about 87% residual activity at 5 mM) [Alkalihalobacillus lehensis]; Mg2+ (about 84% residual activity at 5 mM) [Alkalihalobacillus lehensis]; not inhibited by EDTA and Tween 20 [Alkalihalobacillus lehensis]; Ni2+ (about 2% residual activity at 5 mM) [Alkalihalobacillus lehensis]; Pb2+ (about 2% residual activity at 5 mM) [Alkalihalobacillus lehensis]; phenylmethylsulfonyl fluoride (about 2% residual activity at 1% (v/v)) [Alkalihalobacillus lehensis]; SDS (about 6% residual activity at 1% (v/v)) [Alkalihalobacillus lehensis]; Zn2+ (about 7% residual activity at 5 mM) [Alkalihalobacillus lehensis]
kcat: 9.9 s-1 for soluble starch (at pH 7.0 and 40°C) [Alkalihalobacillus lehensis]; 12.5 s-1 for beta-cyclodextrin (at pH 7.0 and 40°C) [Alkalihalobacillus lehensis]
Subunits: homodimer (2 * 68000, SDS-PAGE) [Alkalihalobacillus lehensis]
Molecular weight: 68000 Da (2 * 68000, SDS-PAGE) [Alkalihalobacillus lehensis]; 104700 Da (calculated from gel filtration) [Alkalihalobacillus lehensis]
pH optimum: 7 [Alkalihalobacillus lehensis]
Temperature optimum: 40 °C [Alkalihalobacillus lehensis]
pH stability: 7-9 (the enzyme is highly active and stable in a pH range from 7.0 to 9.0) [Alkalihalobacillus lehensis]
Thermal stability: -20-40 °C (the enzyme retains more than 50% of its activity at 40°C and 30°C for 10 min. The half-lives of the enzyme are 239.02 h, 126.03 h and 108.30 h at -20°C, 4°C and 20°C, respectively. However, the half-lives are dramatically reduced to 0.37 h and 0.04 h at 30°C and 40°C, respectively) [Alkalihalobacillus lehensis]
Cloning: expressed in Escherichia coli BL21(DE3) cells [Alkalihalobacillus lehensis]
Purification: Ni-NTA column chromatography and Superdex 200 gel filtration [Alkalihalobacillus lehensis]
Names used: MAG1 [Alkalihalobacillus lehensis]; maltogenic amylase [Alkalihalobacillus lehensis]

Herale, R.; Sukumaran, U.; Kadeppagari, R. Evidence for the improvement of thermostability of the maltogenic alpha-amylase of Aspergillus niger by negative pressure (2012), Starch, 64, 646-651.
Organisms: Aspergillus niger
Natural substrates and products: starch + H2O -> maltose + ? (the enzyme shows higher affinity to the starch at negative pressure (-200 mbar) compared to the atmospheric pressure)
Substrates and products: gelatinized corn starch + H2O -> ?
Metals and ions: Ca2+ (calcium can stabilize the enzyme activity up to 50°C at atmospheric pressure (% of residual activities at 50, 60, and 70°C are 100, 4.93, 0, respectively))
Subunits: x * 53000, SDS-PAGE
Molecular weight: 53000 Da (x * 53000, SDS-PAGE)
Temperature optimum: 40 °C
Thermal stability: 40-70 °C (the enzyme is stable up to 40°C at atmospheric pressure, but the activity of the maltogenic alpha-amylase is drastically reduced above 40°C. Hhigher temperatures (60 and 70°C) are destructive to the enzyme even in the presence of substrate starch)
Stability: at atmospheric pressure the enzyme is unstable at 60 and 70°C, while under negative pressure (_-200 mbar) the enzyme shows its activity on the starch at up to 70°C
Application: food industry (the enzyme is used for the production of maltose syrup from starch)
Names used: CAZy-GH13; maltogenic alpha-amylase

Rahmati, P.; Sajedi, R.H.; Zamani, P.; Rahmani, H.; Khajeh, K. Allosteric properties of Geobacillus maltogenic amylase (2017), Enzyme Microb. Technol., 96, 36-41 .
Organisms: Geobacillus sp. Gh6
Protein: E0X988
Substrates and products: alpha-cyclodextrin + H2O -> maltose + ?; beta-cyclodextrin + H2O -> maltose + ?; gamma-cyclodextrin + H2O -> maltose + ?
Inhibitors (-): D-glucose (in the presence of beta-cyclodextrin the effector has a biphasic effect. While it stimulates the enzyme activity at low concentrations (with a decreasein Hill constant), it acts as allosteric inhibitor at higher concentrations); maltose (in the presence of beta-cyclodextrin the effector has a biphasic effect. While it stimulates the enzyme activity at low concentrations (with a decreasein Hill constant), it acts as allosteric inhibitor at higher concentrations)
Function: metabolism (the enzyme has a key role in carbohydrate metabolization)
Subunits: the enzyme shows positive cooperativity between their subunits
pH optimum: 6
Temperature optimum: 60 °C
Cloning: expression in Escherichia coli BL21 (DE3)as a His-tagged fusion protein
Names used: MAase; maltogenic amylase

Straksys, A.; Kochane, T.; Budriene, S. Catalytic properties of maltogenic alpha-amylase from Bacillus stearothermophilus immobilized onto poly(urethane urea) microparticles (2016), Food Chem., 211, 294-299 .
Organisms: Geobacillus stearothermophilus
Protein: amyM (P19531)
Application: biotechnology (maltogenic alpha-amylase from Bacillus stearothermophilus immobilized onto poly(urethane urea) microparticles shows high storage and thermal stability and reusability for starch hydrolysis. It has a great potential for biotechnology)
Names used: maltogenic alpha-amylase

Guo, L.; Tao, H.; Cui, B.; Janaswamy, S. The effects of sequential enzyme modifications on structural and physicochemical properties of sweet potato starch granules (2019), Food Chem., 277, 504-514 .
Organisms: Geobacillus stearothermophilus
Application: food industry (transglucosidase (TGAN) in combination with maltogenic alpha-amylase and beta-amylase appears to be advantageous to modulate sweet potato starch properties. The treatment increases the alpha-1, 6 glycosidic linkage ratio and short chain proportions. Decrease in chain length, molecular weight and long chain proportions is noticed. The initial C-type starch polymorphic structure transforms to B-type structure along with decreased crystallinity. Solubility increases substantially with concomitant decrease in viscosity, gelatinization temperature and melting enthalpy. The outcome is believed to open new pathways for regulating the physicochemical properties of sweet potato starch especially by enzyme modification to the design and development of novel sweet potato starch based products)
Names used: MABS

Sulong, M.; Leow, T.; Rahman, R.; Basri, M.; Salleh, A. Characteristics of recombinant maltogenic amylase from Geobacillus sp. SK70 (2017), Indian J. Biotechnol., 16, 91-99 .
Organisms: Geobacillus sp.
Protein: SK70
Substrates and products: beta-cyclodextrin + H2O preference of cyclodextrin as substrate over starch or pullulan; products: SK70 maltose +; pullulan + H2O preference of cyclodextrin as substrate over starch or pullulan; products: SK70; starch + H2O preference of cyclodextrin as substrate over starch or pullulan; products: SK70 maltose +
Metals and ions: Mn2+ 1 mM, stimulates Geobacillus sp. SK70 Zn2+ 1 mM, stimulates Geobacillus sp. SK70
Activators (+): Tween-20 0.1% (v/v), stimulates SK70
Inhibitors (-): 2-mercaptoethanol 1% (v/v) Geobacillus sp. SK70 EDTA 1% (v/v) Geobacillus sp. SK70 SDS 1% (v/v) Geobacillus sp. SK70
Molecular weight: 135000 SDS-PAGE SK70
Temperature optimum: 55 SK70
pH stability: 5 10 stable SK70
Stability: stable in presence of 1 mM Ca2+ SK70
Cloning: expression in Escherichia coli BL21 (DE3) SK70
Purification: SK70
Application: food industry potentially applied in bakery industries SK70
Names used: maltogenic amylase SK70
Temperature Range [°C]: 50 60 50°C: about 75% of maximal activity, 60°C: about 88% of maximal activity SK70
pH Optimum: 7 SK70
pH Range: 6 8 pH 6.0: about 80% of maximal activity, pH 8.0: about 30% of maximal activity SK70

Li, X.; Wang, Y.; Park, J.T.; Gu, L.; Li, D. An extremely thermostable maltogenic amylase from Staphylothermus marinus Bacillus expression of the gene and its application in genistin glycosylation (2018), Int. J. Biol. Macromol., 107, 413-417 .
Organisms: Staphylothermus marinus, Staphylothermus marinus ATCC 43588
Protein: Smar_0613 (A3DM60) (alpha amylase, catalytic region) [Staphylothermus marinus, Staphylothermus marinus ATCC 43588]
Specific activity: 66.96 µmol/min/mg (pH 7.4, 37°C) [Staphylothermus marinus]
Cloning: a recombinant plasmid containing the enzymic gene and a constitutive promoter AmyR2 is constructed, and then transformed into a GRAS microorganism Bacillus subtilis [Staphylothermus marinus]
Application: food industry (the enzyme has many potential applications in food processing) [Staphylothermus marinus]; synthesis (the purified enzyme is employed to catalyze genistin glycosylation using gamma-cyclodextrin as both glucosyl donor and solubilizer) [Staphylothermus marinus]
Names used: Smar_0613 [Staphylothermus marinus]; SMMA [Staphylothermus marinus]

Mehta, D.; Satyanarayana, T. Structural elements of thermostability in the maltogenic amylase of Geobacillus thermoleovorans (2015), Int. J. Biol. Macromol., 79, 570-576 .
Organisms: Geobacillus thermoleovorans
Protein: amy3 (I6RE37)
Substrates and products: starch + H2O -> ?
Temperature optimum: 80 °C
Thermal stability: 80 °C (T1/2: 35 h); 86 °C (Tm-value)
Stability: the highest thermostability of the enzyme among bacterial maltogenic amylases is attributed to the presence of four salt bridges. Among four salt bridges, the key structural determinants that govern its thermostabilization are intra-chain cross-domain, buried and networked salt bridges
Names used: Gt-MamyIII; maltogenic amylase

Sun, Y.; Duan, X.; Wang, L.; Wu, J. Enhanced maltose production through mutagenesis of acceptor binding subsite +2 in Bacillus stearothermophilus maltogenic amylase (2016), J. Biotechnol., 217, 53-61 .
Organisms: Geobacillus stearothermophilus
Protein: amyM (P19531)
Substrates and products: maltotriose + H2O -> alpha-maltose + glucose
KM: 12.3 mM for maltotriose (pH 5.5, 60°C, wild-type enzyme); 16.4 mM for maltotriose (pH 5.5, 60°C, mutant enzyme W177F); 22 mM for maltotriose (pH 5.5, 60°C, mutant enzyme W177Y); 28 mM for maltotriose (pH 5.5, 60°C, mutant enzyme W177L); 31.7 mM for maltotriose (pH 5.5, 60°C, mutant enzyme W177N); 35.3 mM for maltotriose (pH 5.5, 60°C, mutant enzyme W177S)
kcat: 70.97 s-1 for maltotriose (pH 5.5, 60°C, mutant enzyme W177F); 108.25 s-1 for maltotriose (pH 5.5, 60°C, mutant enzyme W177Y); 126.2 s-1 for maltotriose (pH 5.5, 60°C, mutant enzyme W177L); 137.2 s-1 for maltotriose (pH 5.5, 60°C, wild-type enzyme); 150.98 s-1 for maltotriose (pH 5.5, 60°C, mutant enzyme W177N); 182.82 s-1 for maltotriose (pH 5.5, 60°C, mutant enzyme W177S)
kcat/KM: 261.3 mM-1 s-1 for maltotriose (pH 5.5, 60°C, mutant enzyme W177F); 270.4 mM-1 s-1 for maltotriose (pH 5.5, 60°C, mutant enzyme W177L); 285.8 mM-1 s-1 for maltotriose (pH 5.5, 60°C, mutant enzyme W177N); 295.2 mM-1 s-1 for maltotriose (pH 5.5, 60°C, mutant enzyme W177Y); 310.7 mM-1 s-1 for maltotriose (pH 5.5, 60°C, mutant enzyme W177S); 669.2 mM-1 s-1 for maltotriose (pH 5.5, 60°C, wild-type enzyme)
Variants: W177F (transglycosylation activities of the mutant enzyme decreases by 18% as the hydrophilicity of the residue at position 177 increases. The mutant enzyme exhibits notable enhancements in maltose production. The maltotriose content is substantially lower than that of the syrup produced using the wild-type enzyme); W177L (transglycosylation activities of the mutant enzyme decreases by 37% as the hydrophilicity of the residue at position 177 increases. The mutant enzyme exhibits notable enhancements in maltose production. The maltotriose content is substantially lower than that of the syrup produced using the wild-type enzyme); W177N (transglycosylation activities of the mutant enzyme decreases by 45% as the hydrophilicity of the residue at position 177 increases. The mutant enzyme exhibits notable enhancements in maltose production. The maltotriose content is substantially lower than that of the syrup produced using the wild-type enzyme); W177S (transglycosylation activities of the mutant enzyme decreases by 52% as the hydrophilicity of the residue at position 177 increases. The mutant enzyme exhibits notable enhancements in maltose production. The maltotriose content is substantially lower than that of the syrup produced using the wild-type enzyme); W177Y (transglycosylation activities of the mutant enzyme decreases by 20% as the hydrophilicity of the residue at position 177 increases. The mutant enzyme exhibits notable enhancements in maltose production. The maltotriose content is substantially lower than that of the syrup produced using the wild-type enzyme)
Subunits: x * 69000, SDS-PAGE
Molecular weight: 69000 Da (SDS-PAGE)
pH optimum: 5.5 (hydrolysis of maltotriose, wild-type enzyme and mutant enzymes W177F, W177L, W177N, W177Y and W177S)
pH range: 4-6.5 (pH 4.0: about 65% of maximal activity, pH 6.5: about 60% of maximal activity, hydrolysis of maltotriose, wild-type enzyme)
Temperature optimum: 50 °C (hydrolysis of maltotriose, mutant enzyme W177Y); 60 °C (hydrolysis of maltotriose, wild-type enzyme and mutant enzymes W177F, W177L, W177N, and W177S)
Temperature range: 30-70 °C (30°C: about 40% of maximal activity, 70°C: about 65% of maximal activity, hydrolysis of maltotriose, mutant enzyme W177Y); 50-80 °C (50°C: about 70% of maximal activity, 80°C: about 40% of maximal activity, hydrolysis of maltotriose, wild-type enzyme)
Thermal stability: 60 °C (half-life: 325 h (wild-type enzyme), 95 h (mutant enzyme W177F), 250 h (mutant enzyme W177Y), 200 h (mutant enzyme W177L), 150 h (mutant enzyme W177N), 192 h (mutant enzyme W177S))
Cloning: expression in Escherichia coli strains BL21(DE3)
Application: food industry (maltogenic amylases are used to decrease the maltotriose content of high maltose syrups. However, due to the interplay between the hydrolysis and transglycosylation activities of maltogenic amylases, the maltotriose contents of these syrups are still greater than that necessary for pure maltose preparation. Mutant enzyme W177S, shows decreased transglycosylation activity and enhanced maltose production. It will deliver performance superior to that of the wild-type under industrial conditions)

Maciulyte, S.; Kochane, T.; Budriene, S. Microencapsulation of maltogenic alpha-amylase in poly(urethane-urea) shell inverse emulsion method (2015), J. Microencapsul., 32, 547-558 .
Organisms: Geobacillus stearothermophilus
Protein: amyM (P19531)
Application: degradation (microcapsules from poly(vinyl alcohol) and hexamethylene diisocyanate, encapsulated with aqueous solution of maltogenic alpha-amylase from Bacillus stearothermophilus have potential application in biotechnology for saccharification of starch)
Names used: maltogenase L; maltogenic alpha-amylase

Manas, N.H.; Bakar, F.D.; Illias, R.M. Computational docking, molecular dynamics simulation and subsite structure analysis of a maltogenic amylase from Bacillus lehensis G1 provide insights into substrate and product specificity (2016), J. Mol. Graph. Model., 67, 1-13 .
Organisms: Alkalihalobacillus lehensis, Alkalihalobacillus lehensis G1
Protein: BleG1_0772 (X5CPN2) [Alkalihalobacillus lehensis, Alkalihalobacillus lehensis G1]
Substrates and products: beta-cyclodextrin + H2O -> maltose + ? (the main subsites for substrate stabilization in the active site are -2, -1, +1 and +2. A bulky residue, Trp359 at the +2 subsite is identified to cause steric interference to the bound linear malto-oligosaccharides thus prevented it to occupy subsite +3, which can only be reached by a highly bent glucose molecule such as beta-cyclodextrin) [Alkalihalobacillus lehensis, Alkalihalobacillus lehensis G1]; the enzyme exhibits high transglycosylation activity on maltooligosaccharides with polymerization degree of three and above [Alkalihalobacillus lehensis, Alkalihalobacillus lehensis G1]
Names used: MAG1 [Alkalihalobacillus lehensis]